Pathway figure: Wee1 inactivates Cdk1 by phosphorylation at tyrosine 15
Paper: Characterization of Three Novel H3F3A-mutated Giant Cell Tumor Cell Lines and Targeting of Their Wee1 Pathway. Christoph Lübbehüsen, et al. Sci Rep. 2019;9:6458. PMC6478864, F1
Possible Homo sapiens genes, matched automatically to the figure's text: WEE1, CDK1, RRM2, CCNB1

Caption: (a) Wee1 inactivates Cdk1 by phosphorylation at tyrosine 15. Non-phosphorylated Cdk1 forms a complex with Cyclin B1 and induces mitosis. Non-phosphorylated Cdk1 degrades the ribonucleotide reductase subunit Rrm2. This leads to dNTP starvation and DNA replication stress. H3K36me3 acts as an antagonist promoting Rrm2 transcription. MK-1775, as a Wee1-kinase inhibitor, leads to high Cdk1 activity and uncontrolled G2/M transition. Furthermore, MK-1775 leads to DNA replication stress and to S-phase arrest or apoptosis,. p53 protects the cell against DNA replication stress and is a potential inhibitor of Cdk1. Gemcitabine inhibits DNA synthesis as a nucleoside analog of cytidine.
